MRPS22 (mitochondrial ribosomal protein S22)
Signalling relations curated in SPIKE. Organism: Homo sapiens.

- Interacts with: NFKBIL1 (Y2H) [PMID 17145710, 17353931]